MNXR96585: Celluase

Reaction: Cellulose (n=6 repeating units) + 2 H2O = 3 D-cellobiose
Not balanced or not checked.
Compounds:
- Cellulose (n=6 repeating units) (MNXM147446; biggM:cell6)
- H2O (WATER; mnx:WATER), H2O, charge 0, SMILES [H]O[H]
- D-cellobiose (MNXM726888; chebi:17057), C12H22O11, charge 0, SMILES OC[C@H]1O[C@@H](O[C@H]2[C@H](O)[C@@H](O)C(O)O[C@@H]2CO)[C@H](O)[C@@H](O)[C@@H]1O

The same reaction in each source database:
- BiGG CELASE2 (Celluase): 3 Cellobiose = 2 H2O H2O + Cellulose (n=6 repeating units)
